A drug

Properties:
  Formula: C6440H9978N1724O2022S50
  Exact mass: 145417.6987
  Mol weight: 145507.82
  Type: Peptide Monoclonal antibody
  Sequence: (Heavy chain) QVQLVQSGAE VKKPGASVKV SCKASGYIFT AYTMHWVRQA PGQGLEWMGW IKPNNGLANY AQKFQGRVTM TRDTSISTAY MELSRLRSDD TAVYYCARSE ITTEFDYWGQ GTLVTVSSAS TKGPSVFPLA PSSKSTSGGT AALGCLVKDY FPEPVTVSWN SGALTSGVHT FPAVLQSSGL YSLSSVVTVP SSSLGTQTYI CNVNHKPSNT KVDKRVEPKS CDCHCPPCPA PELLGGPSVF LFPPKPKDTL MISRTPEVTC VVVDVSHEDP EVKFNWYVDG VEVHNAKTKP REEQYNSTYR VVSVLTVLHQ DWLNGKEYKC KVSNKALPAP IEKTISKAKG QPREPQVYTL PPSREEMTKN QVSLTCLVKG FYPSDIAVEW ESNGQPENNY KTTPPVLDSD 1GSFFLYSKLT VDKSRWQQGN VFSCSVMHEA LHNHYTQKSL SLSPG (Light chain) DIVMTQSPDS LAVSLGERAT INCKSSESVD SYANSFLHWY QQKPGQPPKL LIYRASTRES GVPDRFSGSG SGTDFTLTIS SLQAEDVAVY YCQQSKEDPL TFGGGTKVEI KRTVAAPSVF IFPPSDEQLK SGTASVVCLL NNFYPREAKV QWKVDNALQS GNSQESVTEQ DSKDSTYSLS STLTLSKADY EKHKVYACEV THQGLSSPVT KSFNRGEC (Disulfide bridge: H22-H96, H145-H201, H221-L218, H225-H'225, H228-H'228, H260-H320, H366-H424, H'22-H'96, H'145-H'201, H'221-L'218, H'260-H'320, H'366-H'424, L23-L92, L138-L198, L'23-L'92, L'138-L'198)

Efficacy:
  Antineoplastic, Anti-MET antibody

Targets:
  MET

Pathways of the targets:
  EGFR tyrosine kinase inhibitor resistance (hsa01521)
  Focal adhesion (hsa04510)
  Adherens junction (hsa04520)
  Pathways in cancer (hsa05200)

Name of this drug: Telisotuzumab (USAN)
KEGG drug D11307

Classification:
  Target-based classification of drugs > Protein kinases > Receptor tyrosine kinases (RTK) > MET family > MET

Cross-references:
  CAS: 1781223-80-0
  PubChem: 384585285
